# 2,2',4,5'-Tetrabromodiphenyl ether
KEGG compound C18204
Also called: PBDE 49; BDE 49

[Properties]
  Formula: C12H6Br4O
  Exact mass: 481.7152
  Mol weight: 485.7914

[Classification]
  Endocrine disrupting compounds > Flame retardants > PBDEs

[Cross-references]
  CAS: 243982-82-3
  PubChem: 96024419
  ChEBI: 81583
  NIKKAJI: J151.819D
